ORC 2-5 complex (origin recognition 2-5 complex)

Organism: Homo sapiens

Subunits:
Origin recognition complex subunit 2 (ORC2, UniProt Q13416). Component of the origin recognition complex (ORC) that binds origins of replication. DNA-binding is ATP-dependent. The specific DNA sequences that define origins of replication have not been identified yet. ORC is required to assemble the pre-replication complex necessary to initiate DNA replication. Binds histone H3 and H4 trimethylation marks H3K9me3, H3K20me3 and H4K27me3. Stabilizes LRWD1, by protecting it from ubiquitin-mediated proteasomal degradation. Also stabilizes ORC3.
Origin recognition complex subunit 3 (ORC3, UniProt Q9UBD5). Component of the origin recognition complex (ORC) that binds origins of replication. DNA-binding is ATP-dependent. The specific DNA sequences that define origins of replication have not been identified yet. ORC is required to assemble the pre-replication complex necessary to initiate DNA replication. Binds histone H3 and H4 trimethylation marks H3K9me3, H3K27me3 and H4K20me3.
Origin recognition complex subunit 4 (ORC4, UniProt O43929). Component of the origin recognition complex (ORC) that binds origins of replication. DNA-binding is ATP-dependent. The specific DNA sequences that define origins of replication have not been identified yet. ORC is required to assemble the pre-replication complex necessary to initiate DNA replication. Binds histone H3 and H4 trimethylation marks H3K9me3, H3K27me3 and H4K20me3.
Origin recognition complex subunit 5 (ORC5, UniProt O43913). Component of the origin recognition complex (ORC) that binds origins of replication. DNA-binding is ATP-dependent. The specific DNA sequences that define origins of replication have not been identified yet. ORC is required to assemble the pre-replication complex necessary to initiate DNA replication.